Pathway figure: Therapeutic targeting of the Wnt/Beta-Catenin pathway in leukemia
Paper: Targeting Wnt Signaling in Acute Lymphoblastic Leukemia. Samantha Hurwitz, et al. Cancers (Basel). 2025 Aug;17(15). PMC12345650, F3
Candidate Homo sapiens genes, from OCR of the figure and alias matching: LRP6, LRP5, APC, GSK3B, CTNNB1, PORCN

Caption: Therapeutic targeting of the Wnt/β-Catenin pathway in leukemia. Graphical overview of pharmacological interventions targeting components of the canonical Wnt/β-catenin signaling pathway in acute leukemia. Therapeutic strategies include inhibition of Wnt ligand–Frizzled (FZD) receptor interactions, modulation of the β-catenin destruction complex, and blockade of β-catenin–TCF/LEF-mediated transcription. Several of these agents are under active preclinical or clinical investigation. APC: Adenomatous polyposis coli gene; AXIN: Axis inhibition protein; CBP: CREB binding protein; CK1: Casein kinase 1; DKK: Dickkopf-1; DVL: Disheveled; FZD: Frizzled; GSK3β: Glycogen synthase kinase 3β; LRP: Low density lipoprotein receptor-related protein; P300: E1A binding protein 300; PORCN: Porcupine; RSPO: R-spondin; TCF/LEF: T-cell factor/lymphoid enhancer factor
